# Lipoxygenase
Organism: Homo sapiens
Source: UniProt family, family

Members (6):
1. ALOX12, ALOX12B, ALOX15, ALOX15B, ALOX5, ALOXE3